Organism: not recorded
EC: 1.14.13.-

Reactions catalysed
Tetracenomycin A2 + 2 Oxygen + Water + 2 NADPH + 2 Hydrogen Ion <=> Tetracenomycin C + 2 NADP + 2 Water
Tetracenomycin B2 + 2 Oxygen + Water + 2 NADPH + 2 Hydrogen Ion <=> 8-Demethyltetracenomycin C + 2 NADP + 2 Water

Enzyme or complex: Tetracenomycin polyketide synthesis hydroxylase TcmG (tcmG, UniProt A0A089XJ24)